Dietary Fats (part 12 of 22)
Rattus norvegicus, Comparative Toxicogenomics Database, MeSH D004041

- Plant Extracts inhibits the reaction [[Dietary Fats co-treated with Streptozocin] results in increased cholesterol biosynthetic process], in Plasma (PMID 29614383)
- Plant Extracts inhibits the reaction [Dietary Fats results in increased cholesterol biosynthetic process], in Liver (PMID 23365609)
- Probucol inhibits the reaction [[Dietary Fats co-treated with Cholesterol, Dietary] results in increased cholesterol biosynthetic process], in Serum (PMID 28734741)
- quercetin 3-O-glucuronide inhibits the reaction [Dietary Fats results in increased cholesterol biosynthetic process], in Serum (PMID 26190035)
- Silymarin inhibits the reaction [[Dietary Fats co-treated with Sucrose] results in increased cholesterol biosynthetic process], in Serum (PMID 31175915)
- Simvastatin inhibits the reaction [[Dietary Fats co-treated with Cholesterol, Dietary] results in increased cholesterol biosynthetic process], in Serum (PMID 28734741)
- [Streptozocin co-treated with Dietary Fats] results in increased cholesterol biosynthetic process, in Plasma (PMID 27350165)
- Streptozocin promotes the reaction [Dietary Fats results in increased cholesterol biosynthetic process], in Serum (PMID 30927557)
- thymoquinone inhibits the reaction [[Dietary Fats co-treated with Cholesterol, Dietary] results in increased cholesterol biosynthetic process], in Serum (PMID 28734741)
- Triolein inhibits the reaction [[Dietary Fats co-treated with Cholesterol, Dietary] results in increased cholesterol biosynthetic process], in Serum (PMID 28734741)
- [Vildagliptin co-treated with dapagliflozin] inhibits the reaction [Dietary Fats results in increased cholesterol biosynthetic process], in Plasma (PMID 28807765)
- Vildagliptin inhibits the reaction [Dietary Fats results in increased cholesterol biosynthetic process], in Plasma (PMID 28807765)
- agomelatine inhibits the reaction [Dietary Fats results in decreased cholesterol homeostasis], in Plasma (PMID 34081941)
- agomelatine inhibits the reaction [[Dietary Fats results in decreased cholesterol homeostasis] which results in increased abundance of Cholesterol], in Plasma (PMID 34081941)
- [[[Air Pollutants results in increased abundance of Ozone] which co-treated with Dietary Fats] affects cholesterol homeostasis] which results in increased abundance of Cholesterol, in Serum (PMID 36412511)
- Carnitine inhibits the reaction [[Dietary Fats co-treated with Fructose] results in decreased cholesterol homeostasis], in Blood (PMID 30256492)
- Carnitine inhibits the reaction [[[Dietary Fats co-treated with Fructose] results in decreased cholesterol homeostasis] which results in decreased abundance of Cholesterol, HDL], in Blood (PMID 30256492)
- Carnitine inhibits the reaction [[[Dietary Fats co-treated with Fructose] results in decreased cholesterol homeostasis] which results in increased abundance of Cholesterol], in Blood (PMID 30256492)
- Carnitine inhibits the reaction [[[Dietary Fats co-treated with Fructose] results in decreased cholesterol homeostasis] which results in increased abundance of Cholesterol, LDL], in Blood (PMID 30256492)
- Dichlorodiphenyl Dichloroethylene inhibits the reaction [Dietary Fats results in decreased cholesterol homeostasis], in Serum (PMID 31022254)
- Dichlorodiphenyl Dichloroethylene inhibits the reaction [[Dietary Fats results in decreased cholesterol homeostasis] which results in increased abundance of Cholesterol], in Serum (PMID 31022254)
- [Dietary Fats co-treated with Ethanol] results in decreased cholesterol homeostasis, in Serum (PMID 30372842)
- [[Dietary Fats co-treated with Ethanol] results in decreased cholesterol homeostasis] which results in decreased abundance of Cholesterol, HDL, in Serum (PMID 30372842)
- [[Dietary Fats co-treated with Ethanol] results in decreased cholesterol homeostasis] which results in increased abundance of Cholesterol, LDL, in Serum (PMID 30372842)
- [Dietary Fats co-treated with Fructose] results in decreased cholesterol homeostasis, in Blood (PMID 30256492)
- [[Dietary Fats co-treated with Fructose] results in decreased cholesterol homeostasis] which results in decreased abundance of Cholesterol, HDL, in Blood (PMID 30256492)
- [[Dietary Fats co-treated with Fructose] results in decreased cholesterol homeostasis] which results in increased abundance of Cholesterol, in Blood (PMID 30256492)
- [[Dietary Fats co-treated with Fructose] results in decreased cholesterol homeostasis] which results in increased abundance of Cholesterol, LDL, in Blood (PMID 30256492)
- Dietary Fats results in decreased cholesterol homeostasis, in Blood (PMID 23524313)
- Dietary Fats results in decreased cholesterol homeostasis, in Liver (PMID 23524313, 27171397)
- Dietary Fats results in decreased cholesterol homeostasis, in Serum (PMID 27171397, 30372842, 30643537)
- Dietary Fats results in decreased cholesterol homeostasis, in Plasma (PMID 27551045, 28946194, 34081941)
- [Dietary Fats results in decreased cholesterol homeostasis] which results in decreased abundance of Cholesterol, HDL, in Serum (PMID 30372842, 30643537, 32450208)
- [Dietary Fats results in decreased cholesterol homeostasis] which results in increased abundance of Cholesterol, in Liver (PMID 27171397)
- [Dietary Fats results in decreased cholesterol homeostasis] which results in increased abundance of Cholesterol, in Serum (PMID 27171397, 31022254)
- [Dietary Fats results in decreased cholesterol homeostasis] which results in increased abundance of Cholesterol, in Plasma (PMID 27551045, 28946194, 34081941)
- [Dietary Fats results in decreased cholesterol homeostasis] which results in increased abundance of Cholesterol, LDL, in Serum (PMID 30372842, 30643537, 32450208)
- [Dietary Fats results in increased susceptibility to Dichlorodiphenyl Dichloroethylene] which results in decreased cholesterol homeostasis, in Serum (PMID 31022254)
- [[Dietary Fats results in increased susceptibility to Dichlorodiphenyl Dichloroethylene] which results in decreased cholesterol homeostasis] which results in increased abundance of Cholesterol, in Serum (PMID 31022254)
- esculetin inhibits the reaction [Dietary Fats results in decreased cholesterol homeostasis], in Plasma (PMID 28946194)
- esculetin inhibits the reaction [[Dietary Fats results in decreased cholesterol homeostasis] which results in increased abundance of Cholesterol], in Plasma (PMID 28946194)
- esculetin inhibits the reaction [[Streptozocin co-treated with Dietary Fats] results in decreased cholesterol homeostasis], in Plasma (PMID 28946194)
- esculetin inhibits the reaction [[[Streptozocin co-treated with Dietary Fats] results in decreased cholesterol homeostasis] which results in increased abundance of Cholesterol], in Plasma (PMID 28946194)
- Fatty Acids, Omega-3 inhibits the reaction [[Dietary Fats co-treated with Fructose] results in decreased cholesterol homeostasis], in Blood (PMID 30256492)
- Fatty Acids, Omega-3 inhibits the reaction [[[Dietary Fats co-treated with Fructose] results in decreased cholesterol homeostasis] which results in decreased abundance of Cholesterol, HDL], in Blood (PMID 30256492)
- Fatty Acids, Omega-3 inhibits the reaction [[[Dietary Fats co-treated with Fructose] results in decreased cholesterol homeostasis] which results in increased abundance of Cholesterol], in Blood (PMID 30256492)
- Fatty Acids, Omega-3 inhibits the reaction [[[Dietary Fats co-treated with Fructose] results in decreased cholesterol homeostasis] which results in increased abundance of Cholesterol, LDL], in Blood (PMID 30256492)
- fisetin affects the reaction [Dietary Fats results in decreased cholesterol homeostasis], in Blood (PMID 23524313)
- fisetin affects the reaction [Dietary Fats results in decreased cholesterol homeostasis], in Liver (PMID 23524313)
- Genistein inhibits the reaction [Dietary Fats results in decreased cholesterol homeostasis], in Liver (PMID 27171397)
- Genistein inhibits the reaction [Dietary Fats results in decreased cholesterol homeostasis], in Serum (PMID 27171397)
- Genistein inhibits the reaction [[Dietary Fats results in decreased cholesterol homeostasis] which results in increased abundance of Cholesterol], in Liver (PMID 27171397)
- Genistein inhibits the reaction [[Dietary Fats results in decreased cholesterol homeostasis] which results in increased abundance of Cholesterol], in Serum (PMID 27171397)
- Melatonin inhibits the reaction [[Dietary Fats co-treated with Ethanol] results in decreased cholesterol homeostasis], in Serum (PMID 30372842)
- Melatonin inhibits the reaction [[[Dietary Fats co-treated with Ethanol] results in decreased cholesterol homeostasis] which results in decreased abundance of Cholesterol, HDL], in Serum (PMID 30372842)
- Melatonin inhibits the reaction [[[Dietary Fats co-treated with Ethanol] results in decreased cholesterol homeostasis] which results in increased abundance of Cholesterol, LDL], in Serum (PMID 30372842)
- Metformin inhibits the reaction [[Dietary Fats co-treated with Fructose] results in decreased cholesterol homeostasis], in Blood (PMID 30256492)
- Metformin inhibits the reaction [[[Dietary Fats co-treated with Fructose] results in decreased cholesterol homeostasis] which results in decreased abundance of Cholesterol, HDL], in Blood (PMID 30256492)
- Metformin inhibits the reaction [[[Dietary Fats co-treated with Fructose] results in decreased cholesterol homeostasis] which results in increased abundance of Cholesterol], in Blood (PMID 30256492)
- Metformin inhibits the reaction [[[Dietary Fats co-treated with Fructose] results in decreased cholesterol homeostasis] which results in increased abundance of Cholesterol, LDL], in Blood (PMID 30256492)
- Metformin inhibits the reaction [Dietary Fats results in decreased cholesterol homeostasis], in Plasma (PMID 27551045)
- Metformin inhibits the reaction [[Dietary Fats results in decreased cholesterol homeostasis] which results in increased abundance of Cholesterol], in Plasma (PMID 27551045)
- Orlistat inhibits the reaction [Dietary Fats results in decreased cholesterol homeostasis], in Serum (PMID 32450208)
- Orlistat inhibits the reaction [[Dietary Fats results in decreased cholesterol homeostasis] which results in decreased abundance of Cholesterol, HDL], in Serum (PMID 32450208)
- Orlistat inhibits the reaction [[Dietary Fats results in decreased cholesterol homeostasis] which results in increased abundance of Cholesterol, LDL], in Serum (PMID 32450208)
- Plant Extracts inhibits the reaction [Dietary Fats results in decreased cholesterol homeostasis], in Serum (PMID 30643537)
- Plant Extracts inhibits the reaction [[Dietary Fats results in decreased cholesterol homeostasis] which results in decreased abundance of Cholesterol, HDL], in Serum (PMID 30643537)
- Plant Extracts inhibits the reaction [[Dietary Fats results in decreased cholesterol homeostasis] which results in increased abundance of Cholesterol, LDL], in Serum (PMID 30643537)
- [Streptozocin co-treated with Dietary Fats] results in decreased cholesterol homeostasis, in Plasma (PMID 28946194)
- [[Streptozocin co-treated with Dietary Fats] results in decreased cholesterol homeostasis] which results in increased abundance of Cholesterol, in Plasma (PMID 28946194)
- Vildagliptin inhibits the reaction [Dietary Fats results in decreased cholesterol homeostasis], in Plasma (PMID 34081941)
- Vildagliptin inhibits the reaction [[Dietary Fats results in decreased cholesterol homeostasis] which results in increased abundance of Cholesterol], in Plasma (PMID 34081941)
- 4-(2-methylthiophenyl)-N-(1,2,3,4-tetrahydronaphthalen-1-yl)-1-piperazinehexanamide inhibits the reaction [[[Dietary Fats co-treated with Isoproterenol] affects cholesterol metabolic process] which results in decreased abundance of Cholesterol, HDL], in Serum (PMID 32329363)
- 4-(2-methylthiophenyl)-N-(1,2,3,4-tetrahydronaphthalen-1-yl)-1-piperazinehexanamide inhibits the reaction [Dietary Fats promotes the reaction [[Isoproterenol affects cholesterol metabolic process] which results in increased abundance of Cholesterol]], in Serum (PMID 32329363)
- 4-(2-methylthiophenyl)-N-(1,2,3,4-tetrahydronaphthalen-1-yl)-1-piperazinehexanamide inhibits the reaction [Dietary Fats promotes the reaction [[Isoproterenol affects cholesterol metabolic process] which results in increased abundance of Cholesterol, LDL]], in Serum (PMID 32329363)
- 4-(2-methylthiophenyl)-N-(1,2,3,4-tetrahydronaphthalen-1-yl)-1-piperazinehexanamide inhibits the reaction [Isoproterenol promotes the reaction [[Dietary Fats affects cholesterol metabolic process] which results in increased abundance of Cholesterol, LDL]], in Serum (PMID 32329363)
- 4-(3-(2-propyl-3-hydroxy-4-acetyl)phenoxy)propyloxyphenoxy acetic acid inhibits the reaction [[Dietary Fats affects cholesterol metabolic process] which results in decreased abundance of Cholesterol, HDL], in Serum (PMID 17418807)
- 4-(3-(2-propyl-3-hydroxy-4-acetyl)phenoxy)propyloxyphenoxy acetic acid inhibits the reaction [[Dietary Fats affects cholesterol metabolic process] which results in increased abundance of Cholesterol], in Serum (PMID 17418807)
- angelicae sinensis extract inhibits the reaction [[Dietary Fats affects cholesterol metabolic process] which results in decreased abundance of Cholesterol, HDL], in Serum (PMID 36989710)
- angelicae sinensis extract inhibits the reaction [[Dietary Fats affects cholesterol metabolic process] which results in increased abundance of Cholesterol, LDL], in Liver (PMID 36989710)
- argan oil inhibits the reaction [[Dietary Fats affects cholesterol metabolic process] which results in increased abundance of Cholesterol], in Serum (PMID 25694362)
- argan oil inhibits the reaction [[Dietary Fats affects cholesterol metabolic process] which results in increased abundance of Cholesterol, LDL], in Serum (PMID 25694362)
- Atorvastatin inhibits the reaction [[[Dietary Fats co-treated with Isoproterenol] affects cholesterol metabolic process] which results in decreased abundance of Cholesterol, HDL], in Serum (PMID 32329363)
- Atorvastatin inhibits the reaction [Dietary Fats promotes the reaction [[Isoproterenol affects cholesterol metabolic process] which results in increased abundance of Cholesterol]], in Serum (PMID 32329363)
- Atorvastatin inhibits the reaction [Dietary Fats promotes the reaction [[Isoproterenol affects cholesterol metabolic process] which results in increased abundance of Cholesterol, LDL]], in Serum (PMID 32329363)
- Atorvastatin inhibits the reaction [[[Fructose co-treated with Dietary Fats] affects cholesterol metabolic process] which results in increased abundance of Cholesterol], in Plasma (PMID 32259528)
- Atorvastatin inhibits the reaction [[[Fructose co-treated with Dietary Fats] affects cholesterol metabolic process] which results in increased abundance of Cholesterol], in Liver (PMID 32259528)
- Atorvastatin inhibits the reaction [Isoproterenol promotes the reaction [[Dietary Fats affects cholesterol metabolic process] which results in increased abundance of Cholesterol, LDL]], in Serum (PMID 32329363)
- bisacurone inhibits the reaction [[[Dietary Sugars co-treated with Dietary Fats co-treated with Streptozocin] affects cholesterol metabolic process] which results in increased abundance of Cholesterol], in Plasma (PMID 36510688)
- Caffeine inhibits the reaction [[Dietary Fats affects cholesterol metabolic process] which results in decreased abundance of Cholesterol, HDL], in Serum (PMID 29249184)
- Caffeine inhibits the reaction [[Dietary Fats affects cholesterol metabolic process] which results in increased abundance of Cholesterol], in Serum (PMID 29249184)
- [Cholecalciferol co-treated with Dietary Fats co-treated with Particulate Matter] affects cholesterol metabolic process, in Serum (PMID 36603807)
- [[Cholecalciferol co-treated with Dietary Fats co-treated with Particulate Matter] affects cholesterol metabolic process] which results in increased abundance of Cholesterol, in Serum (PMID 36603807)
- crocin inhibits the reaction [[[Streptozocin co-treated with Dietary Fats] affects cholesterol metabolic process] which results in decreased abundance of Cholesterol, HDL], in Blood (PMID 33021114)
- crocin inhibits the reaction [[[Streptozocin co-treated with Dietary Fats] affects cholesterol metabolic process] which results in increased abundance of Cholesterol], in Blood (PMID 33021114)
- crocin inhibits the reaction [[[Streptozocin co-treated with Dietary Fats] affects cholesterol metabolic process] which results in increased abundance of Cholesterol, LDL], in Blood (PMID 33021114)
- crocin promotes the reaction [Quercetin inhibits the reaction [[[Streptozocin co-treated with Dietary Fats] affects cholesterol metabolic process] which results in decreased abundance of Cholesterol, HDL]], in Blood (PMID 33021114)
- crocin promotes the reaction [Quercetin inhibits the reaction [[[Streptozocin co-treated with Dietary Fats] affects cholesterol metabolic process] which results in increased abundance of Cholesterol]], in Blood (PMID 33021114)
- crocin promotes the reaction [Quercetin inhibits the reaction [[[Streptozocin co-treated with Dietary Fats] affects cholesterol metabolic process] which results in increased abundance of Cholesterol, LDL]], in Blood (PMID 33021114)
- [dapagliflozin co-treated with Atorvastatin] inhibits the reaction [[[Dietary Fats co-treated with Fructose] affects cholesterol metabolic process] which results in increased abundance of Cholesterol], in Plasma (PMID 34939712)
- [dapagliflozin co-treated with Atorvastatin] inhibits the reaction [[[Fructose co-treated with Dietary Fats] affects cholesterol metabolic process] which results in increased abundance of Cholesterol], in Plasma (PMID 32259528)
- [dapagliflozin co-treated with Atorvastatin] inhibits the reaction [[[Fructose co-treated with Dietary Fats] affects cholesterol metabolic process] which results in increased abundance of Cholesterol], in Liver (PMID 32259528)
- dapagliflozin inhibits the reaction [[[Dietary Fats co-treated with Fructose] affects cholesterol metabolic process] which results in increased abundance of Cholesterol], in Plasma (PMID 34939712)
- dapagliflozin inhibits the reaction [[[Fructose co-treated with Dietary Fats] affects cholesterol metabolic process] which results in increased abundance of Cholesterol], in Plasma (PMID 32259528)
- diaoxinxuekang inhibits the reaction [[Dietary Fats affects cholesterol metabolic process] which results in increased abundance of Cholesterol], in Serum (PMID 37648050)
- diaoxinxuekang inhibits the reaction [[Dietary Fats affects cholesterol metabolic process] which results in increased abundance of Cholesterol, LDL], in Serum (PMID 37648050)
- Dibutyl Phthalate promotes the reaction [[Dietary Fats affects cholesterol metabolic process] which results in increased abundance of Cholesterol], in Plasma (PMID 33508418)
- Dietary Fats affects cholesterol metabolic process, in Serum (PMID 17418807, 23935743, 25694362)
- Dietary Fats affects cholesterol metabolic process, in Liver (PMID 33383043, 36989710, 39536891)
- Dietary Fats affects cholesterol metabolic process, in Plasma (PMID 33508418, 33596472, 34224971)
- Dietary Fats affects cholesterol metabolic process, in Feces (PMID 39577827)
- [Dietary Fats affects cholesterol metabolic process] which results in decreased abundance of Cholesterol, HDL, in Plasma (PMID 34224971)
- [Dietary Fats affects cholesterol metabolic process] which results in decreased abundance of Cholesterol, HDL, in Serum (PMID 17418807, 29249184, 32329363)
- [Dietary Fats affects cholesterol metabolic process] which results in increased abundance of Cholesterol, in Serum (PMID 17418807, 23935743, 25694362)
- [Dietary Fats affects cholesterol metabolic process] which results in increased abundance of Cholesterol, in Liver (PMID 33383043, 36989710, 39536891)
- [Dietary Fats affects cholesterol metabolic process] which results in increased abundance of Cholesterol, in Plasma (PMID 33508418, 33596472, 34224971)
- [Dietary Fats affects cholesterol metabolic process] which results in increased abundance of Cholesterol, in Feces (PMID 39577827)
- [Dietary Fats affects cholesterol metabolic process] which results in increased abundance of Cholesterol, HDL, in Serum (PMID 39536891)
- [Dietary Fats affects cholesterol metabolic process] which results in increased abundance of Cholesterol, LDL, in Serum (PMID 25694362, 32329363, 33383043)
- [Dietary Fats affects cholesterol metabolic process] which results in increased abundance of Cholesterol, LDL, in Plasma (PMID 34224971, 39828067)
- [Dietary Fats affects cholesterol metabolic process] which results in increased abundance of Cholesterol, LDL, in Liver (PMID 36989710)
- [Dietary Fats co-treated with Cholesterol, Dietary co-treated with cyanoginosin LR] affects cholesterol metabolic process, in Plasma (PMID 34740672)
- [[Dietary Fats co-treated with Cholesterol, Dietary co-treated with cyanoginosin LR] affects cholesterol metabolic process] which results in increased abundance of Cholesterol, in Plasma (PMID 34740672)
- [Dietary Fats co-treated with Diethylhexyl Phthalate] affects cholesterol metabolic process, in Serum (PMID 33166671)
- [[Dietary Fats co-treated with Diethylhexyl Phthalate] affects cholesterol metabolic process] which results in increased abundance of Cholesterol, in Serum (PMID 33166671)
- [[Dietary Fats co-treated with Diethylhexyl Phthalate] affects cholesterol metabolic process] which results in increased abundance of Cholesterol, LDL, in Serum (PMID 33166671)
- [Dietary Fats co-treated with Dust] affects cholesterol metabolic process, in Serum (PMID 34745924)
- [[Dietary Fats co-treated with Dust] affects cholesterol metabolic process] which affects the abundance of Cholesterol, in Serum (PMID 34745924)
- [Dietary Fats co-treated with Fructose] affects cholesterol metabolic process, in Plasma (PMID 34939712)
- [[Dietary Fats co-treated with Fructose] affects cholesterol metabolic process] which results in increased abundance of Cholesterol, in Plasma (PMID 34939712)
- [Dietary Fats co-treated with Isoproterenol] affects cholesterol metabolic process, in Serum (PMID 32329363)
- [[Dietary Fats co-treated with Isoproterenol] affects cholesterol metabolic process] which results in decreased abundance of Cholesterol, HDL, in Serum (PMID 32329363)
- [Dietary Fats co-treated with perfluorohexanesulfonic acid] affects cholesterol metabolic process, in Liver (PMID 34464680)
- [[Dietary Fats co-treated with perfluorohexanesulfonic acid] affects cholesterol metabolic process] which results in increased abundance of Cholesterol, in Liver (PMID 34464680)
- [Dietary Fats co-treated with perfluorooctane sulfonic acid] affects cholesterol metabolic process, in Liver (PMID 34464680)
- [[Dietary Fats co-treated with perfluorooctane sulfonic acid] affects cholesterol metabolic process] which results in increased abundance of Cholesterol, in Liver (PMID 34464680)
- [Dietary Fats co-treated with Streptozocin] affects cholesterol metabolic process, in Serum (PMID 36169646)
- [[Dietary Fats co-treated with Streptozocin] affects cholesterol metabolic process] which results in decreased abundance of Cholesterol, HDL, in Serum (PMID 36169646)
- [[Dietary Fats co-treated with Streptozocin] affects cholesterol metabolic process] which results in increased abundance of Cholesterol, in Serum (PMID 36169646)
- [[Dietary Fats co-treated with Streptozocin] affects cholesterol metabolic process] which results in increased abundance of Cholesterol, LDL, in Serum (PMID 36169646)
- [Dietary Fats co-treated with Sucrose] affects cholesterol metabolic process, in Serum (PMID 39746502, 39986364)
- [[Dietary Fats co-treated with Sucrose] affects cholesterol metabolic process] which results in decreased abundance of Cholesterol, HDL, in Serum (PMID 39746502)
- [[Dietary Fats co-treated with Sucrose] affects cholesterol metabolic process] which results in increased abundance of Cholesterol, in Serum (PMID 39746502, 39986364)
- [[Dietary Fats co-treated with Sucrose] affects cholesterol metabolic process] which results in increased abundance of Cholesterol, LDL, in Serum (PMID 39746502)
- Dietary Fats promotes the reaction [[Isoproterenol affects cholesterol metabolic process] which results in increased abundance of Cholesterol], in Serum (PMID 32329363)
- Dietary Fats promotes the reaction [[Isoproterenol affects cholesterol metabolic process] which results in increased abundance of Cholesterol, LDL], in Serum (PMID 32329363)
- Dietary Fats promotes the reaction [[Permethrin affects cholesterol metabolic process] which results in decreased abundance of Cholesterol, HDL], in Plasma (PMID 34224971)
- Dietary Fats promotes the reaction [[Permethrin affects cholesterol metabolic process] which results in increased abundance of Cholesterol], in Plasma (PMID 34224971)
- Dietary Fats promotes the reaction [[Permethrin affects cholesterol metabolic process] which results in increased abundance of Cholesterol, LDL], in Plasma (PMID 34224971)
- Dietary Fats results in increased cholesterol metabolic process, in Liver (PMID 23365609)
- [Dietary Sugars co-treated with Dietary Fats co-treated with Streptozocin] affects cholesterol metabolic process, in Plasma (PMID 36510688)
- [[Dietary Sugars co-treated with Dietary Fats co-treated with Streptozocin] affects cholesterol metabolic process] which results in increased abundance of Cholesterol, in Plasma (PMID 36510688)
- Dimethyl Fumarate inhibits the reaction [[Streptozocin co-treated with Dietary Fats] affects cholesterol metabolic process], in Plasma (PMID 36999408)
- Diosgenin inhibits the reaction [[Dietary Fats affects cholesterol metabolic process] which results in increased abundance of Cholesterol], in Serum (PMID 33383043, 39536891)
- Diosgenin inhibits the reaction [[Dietary Fats affects cholesterol metabolic process] which results in increased abundance of Cholesterol], in Liver (PMID 33383043, 39536891)
- Diosgenin inhibits the reaction [[Dietary Fats affects cholesterol metabolic process] which results in increased abundance of Cholesterol, LDL], in Serum (PMID 33383043, 39536891)
- Diosgenin promotes the reaction [[Dietary Fats affects cholesterol metabolic process] which results in increased abundance of Cholesterol, HDL], in Serum (PMID 39536891)
- epigallocatechin gallate analog inhibits the reaction [[Dietary Fats affects cholesterol metabolic process] which results in decreased abundance of Cholesterol, HDL], in Serum (PMID 39577827)
- epigallocatechin gallate analog inhibits the reaction [[Dietary Fats affects cholesterol metabolic process] which results in increased abundance of Cholesterol], in Feces (PMID 39577827)
- epigallocatechin gallate analog inhibits the reaction [[Dietary Fats affects cholesterol metabolic process] which results in increased abundance of Cholesterol], in Serum (PMID 39577827)
- epigallocatechin gallate analog inhibits the reaction [[Dietary Fats affects cholesterol metabolic process] which results in increased abundance of Cholesterol, LDL], in Serum (PMID 39577827)
- [Fructose co-treated with Dietary Fats] affects cholesterol metabolic process, in Plasma (PMID 32259528)
- [Fructose co-treated with Dietary Fats] affects cholesterol metabolic process, in Liver (PMID 32259528)
- [[Fructose co-treated with Dietary Fats] affects cholesterol metabolic process] which results in increased abundance of Cholesterol, in Plasma (PMID 32259528)
- [[Fructose co-treated with Dietary Fats] affects cholesterol metabolic process] which results in increased abundance of Cholesterol, in Liver (PMID 32259528)
- Gallic Acid affects the reaction [[[Dietary Fats co-treated with Dust] affects cholesterol metabolic process] which affects the abundance of Cholesterol], in Serum (PMID 34745924)
- gamma-sitosterol inhibits the reaction [[[Dietary Fats co-treated with Sucrose] affects cholesterol metabolic process] which results in increased abundance of Cholesterol], in Serum (PMID 39986364)
- [Glyburide co-treated with Dimethyl Fumarate] inhibits the reaction [[Streptozocin co-treated with Dietary Fats] affects cholesterol metabolic process], in Plasma (PMID 36999408)
- Glyburide inhibits the reaction [[[Dietary Sugars co-treated with Dietary Fats co-treated with Streptozocin] affects cholesterol metabolic process] which results in increased abundance of Cholesterol], in Plasma (PMID 36510688)
- Glyburide inhibits the reaction [[Streptozocin co-treated with Dietary Fats] affects cholesterol metabolic process], in Plasma (PMID 36999408)
- icariin inhibits the reaction [[Dietary Fats affects cholesterol metabolic process] which results in decreased abundance of Cholesterol, HDL], in Serum (PMID 37888945)
- icariin inhibits the reaction [[Dietary Fats affects cholesterol metabolic process] which results in increased abundance of Cholesterol], in Serum (PMID 37888945)
- icariin inhibits the reaction [[Dietary Fats affects cholesterol metabolic process] which results in increased abundance of Cholesterol, LDL], in Serum (PMID 37888945)
- Isoproterenol promotes the reaction [[Dietary Fats affects cholesterol metabolic process] which results in increased abundance of Cholesterol, LDL], in Serum (PMID 32329363)
- Jiangzhining extract inhibits the reaction [[Dietary Fats affects cholesterol metabolic process] which results in increased abundance of Cholesterol], in Plasma (PMID 33596472)
- Metformin inhibits the reaction [[[Dietary Fats co-treated with Sucrose] affects cholesterol metabolic process] which results in increased abundance of Cholesterol], in Serum (PMID 39986364)
- Metformin inhibits the reaction [[Streptozocin co-treated with Dietary Fats] affects cholesterol metabolic process], in Plasma (PMID 36999408)
